Pathway figure: Interface of the two major molecules implicated in AD pathogenesis with molecular mechanisms of apoptosis
Paper: Apoptotic mechanisms in Alzheimer neurofibrillary degeneration: cause or effect?. Dennis W. Dickson. J Clin Invest. 2004 Jul 1;114(1):23-27. PMC437977, F2

Caption: The interface of the two major molecules implicated in AD pathogenesis with molecular mechanisms of apoptosis. The two major pathways to cellular apoptosis are intrinsic and extrinsic. The extrinsic pathway involves signaling through cell surface death receptors, such as the TNF receptor, which are regulated by decoy receptors and Fas-associated death domain–like interleukin-1β–converting enzyme inhibitory proteins (FLIPs). Direct binding of Aβ or Aβ oligomers to death receptors remains to be shown, but the pattern of activation of downstream caspases (e.g., caspases 2 and 8) supports involvement of the extrinsic pathway in Aβ-mediated apoptotic processes. Alternatively, intracellular Aβ produced in the ER may lead to ER stress, or binding of Aβ to a mitochondrial alcohol dehydrogenase may lead to mitochondrial stress. Both entries into the intrinsic pathway may activate downstream apoptotic mechanisms. While details of the upstream mechanisms and mediators remain to be defined, activated executioner caspases 3 and 7 are capable of cleaving tau protein, which may favor formation of NFTs. Asterisk indicates possible sites of action of Aβ. Caspases 1 and 5 are involved in cytokine activation.
